Organism: Salmonella paratyphi B (strain ATCC BAA-1250 / SPB7)

Sub-pathway: L-threonine from L-aspartate
Step 4 of 5: Homoserine kinase, gene thrB (SPAB_00003), UniProt A9MXH1, EC 2.7.1.39
  L-homoserine + ATP = O-phospho-L-homoserine + ADP + H(+) [RHEA:13985]
  Location: Cytoplasm
  Evidence for the pathway: by sequence model

Pathway: L-threonine biosynthesis (amino-acid biosynthesis) in Salmonella paratyphi B (strain ATCC BAA-1250 / SPB7).
